esterase FrsA
KEGG ortholog K11750
Symbol: frsA
EC: 3.1.-.-

Functional classification:
* KEGG Orthology (KO) > Not Included in Pathway or Brite > Unclassified: metabolism > Enzymes with EC numbers

Genes in model organisms:
* Escherichia coli K-12 MG1655: frsA

Cross-references:
* COG: COG1073

References:
* Kuznetsova E et al. Enzyme genomics: Application of general enzymatic screens to discover new enzymes. FEMS Microbiol Rev 29:263-79 (2005) doi:10.1016/j.femsre.2004.12.006
